Pathway figure: Coagulation cascade related to xenotransplantation
Paper: Xenotransplantation: Current Status in Preclinical Research. Tianyu Lu, et al. Front Immunol. 2019;10:3060. PMC6989439, F3
Automatic matches of the figure's words to Homo sapiens gene names (unchecked): TF, TFPI, APC, PC, VWF
Automatic matches of the figure's words to Mus musculus gene names (unchecked): Tfpi, Ps, Apc, pc, Vwf

Caption: The coagulation cascade related to xenotransplantation. (A) Coagulation cascade in primates. Black arrows designate cascade amplification steps. The coagulation cascade is initiated by tissue factor (TF) (extrinsic pathway) or negatively charged surface contact (intrinsic pathway). TF is expressed by vascular subendothelial cells. When endothelium is damaged, TF is exposed to the circulation and forms complexes with factor VIIa, activating factors V and X. Factor Xa converts prothrombin to thrombin. Thrombin then cleaves fibrinogen into fibrin monomers and activates factor XIII, which cross-links fibrin monomers into an insoluble clot. In response to shear stress, von Willebrand Factor (vWF) binds to glycoprotein 1b (GPIb) on platelets leading to platelet activation and adhesion (). Activated platelet bind to fibrinogen to mediate platelet aggregation and endothelial adherence. Red lines show the natural inhibitors of coagulation. (1) Tissue factor pathway inhibitor (TFPI) inhibits the activation of factor Xa and formats TFPI/Xa, which subsequently inhibits the TF/VIIa complex. These processes consequently prevent the formation of thrombin (). (2) In the thrombomodulin (TBM)–protein C (PC) pathway, TBM serves as a cofactor in the thrombin-induced activation of PC. Endothelial protein C receptor (EPCR) is a receptor for PC that enhances its activation. The activated PC (aPC), together with cofactor protein S (PS), suppressing factors Va and VIIIa, thereby downregulating thrombin formation and suppressing coagulation cascade (). (3) Soluble antithrombins (AT) inhibits factors XIa, IXa, Xa, VIIa, and thrombin by targeting serine proteases (). (B) Dysregulated coagulation in pig-to-primate xenotransplantation. Red and black arrows designate incompatibility between pig and primates. When pig endothelium is activated, pig TF is expressed and released into the circulation. After interaction with the pig endothelium, recipient platelets and peripheral blood mononuclear cells (PBMCs) express primate tissue factor (hTF). The porcine TF (pTF) pathway inhibitor is an ineffective inhibitor of the human Xa factor and may ineffectively shut down the activation of the major TF. Pig TBM (pTBM) binds only weakly to primate thrombin, leading to levels of activated PC that are insufficient to inhibit coagulation, resulting in thrombotic microangiopathy in pig grafts within a matter of weeks (). Porcine vWF spontaneously could aggregate primate platelets through GPIb receptors even in the absence of shear stress (). After aberrant porcine GPIb–primate vWF interaction, platelets are activated. Small vessels in the graft become occluded by fibrin and platelet aggregation.
